Pathway figure: Ferroptosis pathway enriched with cross-cohort genes supported by interaction evidence and functional annotation (legend in the lower part of the graph)
Paper: AP-2 Transcription Factors as Regulators of Ferroptosis: A Family-Wide Profiling in Diverse Cancer Contexts. Damian Kołat, et al. Int J Mol Sci. 2026 Mar;27(5). PMC12986138, F6
Automatic matches of the figure's words to Homo sapiens gene names (unchecked): CD44, PTPRC, MUC1, EPHA2, SLC3A2, SNAI2, GSS, TP63, AOC1, HSPA8, ALOX15B, NQO1, GPX4, LPCAT3, TF, STEAP3, RAB5A, PTGS2, CP, CXCL8, PCBP2, DUOX2, DUOX1, HERC2, PPP1R13L, VAMP8, MCOLN1, PCBP1, NCOA4, FOSL1, TFEB, LAMP1, RAB7A, LAMP2, TP53

Caption: Ferroptosis pathway enriched with cross-cohort genes supported by interaction evidence and functional annotation (legend in the lower part of the graph). Data from differential expression analysis are given in rectangles (legend in the upper part of the graph). Dashed-outline nodes and edges indicate literature-anchored additions to include information on, e.g., lysosome-centered and CD44-linked iron uptake related to ferroptosis. Notes accompanying literature-anchored nodes explain the context of added value
